3,3'-dichlorobiphenyl
Mus musculus, Comparative Toxicogenomics Database, MeSH C029906

Interactions in context:
- 3,3'-dichlorobiphenyl affects the reaction [Tretinoin affects the expression of B4GALT5 mRNA] (PMID 34627992)
- 3,3'-dichlorobiphenyl affects the reaction [Tretinoin affects the expression of B4GALT6 mRNA] (PMID 34627992)
- 3,3'-dichlorobiphenyl promotes the reaction [Tretinoin results in increased expression of DCX protein] (PMID 34627992)
- 3,3'-dichlorobiphenyl promotes the reaction [Tretinoin results in increased expression of MAP2 protein] (PMID 34627992)
- 3,3'-dichlorobiphenyl affects the reaction [Tretinoin affects the expression of NEU3 mRNA] (PMID 34627992)
- 3,3'-dichlorobiphenyl affects the reaction [Tretinoin affects the expression of SGPP1 mRNA] (PMID 34627992)
- 3,3'-dichlorobiphenyl affects the reaction [Tretinoin affects the expression of ST8SIA5 mRNA] (PMID 34627992)

Effects on cell and tissue processes:
- 3,3'-dichlorobiphenyl affects ceramide biosynthetic process, in Embryo, Mammalian, Neural Stem Cells, Cell Line (PMID 34627992)
- [3,3'-dichlorobiphenyl affects ceramide biosynthetic process] which results in decreased abundance of ceramide 1-phosphate, in Embryo, Mammalian, Neural Stem Cells, Cell Line (PMID 34627992)
- [3,3'-dichlorobiphenyl affects ceramide biosynthetic process] which results in decreased abundance of Lactosylceramides, in Embryo, Mammalian, Neural Stem Cells, Cell Line (PMID 34627992)
- 3,3'-dichlorobiphenyl affects ganglioside metabolic process, in Embryo, Mammalian, Neural Stem Cells, Cell Line (PMID 34627992)
- [3,3'-dichlorobiphenyl affects ganglioside metabolic process] which results in decreased abundance of G(M3) Ganglioside, in Embryo, Mammalian, Neural Stem Cells, Cell Line (PMID 34627992)
- 3,3'-dichlorobiphenyl affects sphingosine biosynthetic process, in Embryo, Mammalian, Neural Stem Cells, Cell Line (PMID 34627992)
- [3,3'-dichlorobiphenyl affects sphingosine biosynthetic process] which results in decreased abundance of dihydrosphingosine 1-phosphate, in Embryo, Mammalian, Neural Stem Cells, Cell Line (PMID 34627992)
- [3,3'-dichlorobiphenyl affects sphingosine biosynthetic process] which results in increased abundance of Sphingosine, in Embryo, Mammalian, Neural Stem Cells, Cell Line (PMID 34627992)
